Codeine hydrochloride
KEGG drug D07740
Also called: Bisoltus (TN)

Properties:
- Formula: C18H22NO3. Cl
- Exact mass: 335.1288
- Mol weight: 335.82

Efficacy:
- Analgesic (narcotic), Antitussive, Narcotic, Opioid receptor agonist

Targets:
- OPRM1

Pathways of the targets:
- Neuroactive ligand-receptor interaction (hsa04080)

Metabolism:
- Enzyme: UGT2B7, UGT2B4; CYP3A4, CYP2D6

Class:
- Neuropsychiatric agent
- DG01564  Opioid receptor agonist
- DG01563  mu-Opioid receptor agonist
- Analgesic
- DG01984  Opioid analgesics
- Metabolizing enzyme substrate
- DG01644  CYP2D6 substrate
- DG01633  CYP3A/CYP3A4 substrate
- DG02913  CYP3A4 substrate
- DG02924  UGT substrate
- DG03189  UGT2B4 substrate
- DG03190  UGT2B7 substrate

Classification:
- Anatomical Therapeutic Chemical (ATC) classification > R RESPIRATORY SYSTEM > R05 COUGH AND COLD PREPARATIONS > R05D COUGH SUPPRESSANTS, EXCL. COMBINATIONS WITH EXPECTORANTS > R05DA Opium alkaloids and derivatives > R05DA04 Codeine
- Drug groups > Neuropsychiatric agent > DG01564  Opioid receptor agonist > DG01563  mu-Opioid receptor agonist > DG01076  Codeine
- Drug groups > Analgesic > DG01984  Opioid analgesics > DG01076  Codeine
- Drug groups > Metabolizing enzyme substrate > DG01644  CYP2D6 substrate > DG01076  Codeine
- Drug groups > Metabolizing enzyme substrate > DG01633  CYP3A/CYP3A4 substrate > DG02913  CYP3A4 substrate > DG01076  Codeine
- Drug groups > Metabolizing enzyme substrate > DG02924  UGT substrate > DG03189  UGT2B4 substrate > DG01076  Codeine
- Drug groups > Metabolizing enzyme substrate > DG02924  UGT substrate > DG03190  UGT2B7 substrate > DG01076  Codeine
- Target-based classification of drugs > G Protein-coupled receptors > Rhodopsin family > Opioid > OPRM1
- Drug metabolizing enzymes and transporters [br08309.html] > Drug metabolizing enzymes

Comment:
- Opium alkaloid
- Active form of prodrug: Morphine
- ATC code: R05DA04
- Chemical structure group: DG01076
- Product (DG01076): D02101<JP> D03580<US>

Cross-references:
- CAS: 1422-07-7
- PubChem: 51092036
- LigandBox: D07740
- J-GLOBAL: J44.373E
